Reaction: UDP + Trihexosyl ceramide (homo sapiens) = UDP-alpha-D-galactose + beta-D-galactosyl-N-(tetracosanoyl)sphingosine
Not balanced or not checked.
Compounds:
- UDP (MNXM1102128; chebi:58223), C9H11N2O12P2, charge -3, SMILES O=C1C=CN([C@@H]2O[C@H](COP(=O)([O-])OP(=O)([O-])[O-])[C@@H](O)[C@H]2O)C(=O)N1
- Trihexosyl ceramide (homo sapiens) (MNXM91318; biggM:thcrm_hs), C37H66NO18*, charge 0, SMILES [*]C(=O)N[C@@H](CO[C@@H]1O[C@H](CO)[C@@H](O[C@@H]2O[C@H](CO)[C@H](O[C@H]3O[C@H](CO)[C@H](O)[C@H](O)[C@H]3O)[C@H](O)[C@H]2O)[C@H](O)[C@H]1O)[C@H](O)C=CCCCCCCCCCCCCC
- UDP-alpha-D-galactose (MNXM1104754; chebi:66914), C15H22N2O17P2, charge -2, SMILES O=C1C=CN([C@@H]2O[C@H](COP(=O)([O-])OP(=O)([O-])O[C@H]3O[C@H](CO)[C@H](O)[C@H](O)[C@H]3O)[C@@H](O)[C@H]2O)C(=O)N1
- beta-D-galactosyl-N-(tetracosanoyl)sphingosine (MNXM1105733; chebi:75186), C48H93NO8, charge 0, SMILES CCCCCCCCCCCCC/C=C/[C@@H](O)[C@H](CO[C@@H]1O[C@H](CO)[C@H](O)[C@H](O)[C@H]1O)NC(=O)CCCCCCCCCCCCCCCCCCCCCCC

The same reaction in each source database:
- BiGG: H+ + UDP C9H11N2O12P2 + Trihexosyl ceramide (homo sapiens) = UDPgalactose + Galactosyl glucosyl ceramide
- BiGG: H+ + Trihexosyl ceramide (homo sapiens) + UDP C9H11N2O12P2 = UDPgalactose + Galactosyl glucosyl ceramide

Names: Lactosylceramide 4-alpha-galactosyltransferase

Source identifiers: BiGG A4GALTc, BiGG A4GALTg
MetaNetX MNXR95128
